torsin-3A
KEGG ortholog K23000
Symbol: TOR3A, ADIR

## Functional classification
  KEGG Orthology (KO) > Brite Hierarchies > Protein families: genetic information processing > Chaperones and folding catalysts
  Chaperones and folding catalysts > Other chaperones and cochaperones > Others

## Genes in model organisms
  Homo sapiens (human): TOR3A
  Mus musculus (house mouse): Tor3a
  Rattus norvegicus (rat): Tor3a
  Danio rerio (zebrafish): tor3a

## References
  Dron M et al. Molecular cloning of ADIR, a novel interferon responsive gene encoding a protein related to the torsins. Genomics 79:315-25 (2002) doi:10.1006/geno.2002.6709
